Pathway: heme A biosynthesis
Organism: Staphylococcus aureus (strain JH9)

Class: Porphyrin-containing compound metabolism

Sub-pathway: heme A from heme O
Step 1 of 1: Heme A synthase, gene ctaA (SaurJH9_1175), UniProt A5IS02, EC 1.17.99.9
  Fe(II)-heme o + 2 A + H2O => Fe(II)-heme a + 2 AH2 [RHEA:63388]
  Cofactors: heme b
  Location: Cell membrane; Multi-pass membrane protein
  Function: Catalyzes the conversion of heme O to heme A by two successive hydroxylations of the methyl group at C8. The first hydroxylation forms heme I, the second hydroxylation results in an unstable dihydroxymethyl group, which spontaneously dehydrates, resulting in the formyl group of heme A.
  Evidence for the pathway: by sequence model
